Activate, PLC (Phospholipase C)
Key event 1337, AOP-Wiki

Level of organisation: Molecular
Upstream events: Activation, 5-HT2A (Serotonin 2A)
Downstream events: Increase, inositol triphosphate

Part of:
- Network of SSRIs (selective serotonin reuptake inhibitors) (AOP 214, as key event)
- SSRI (Selective serotonin reuptake inhibitor) to hypertension (AOP 226, as key event)